RHEA:39939: 1,3-di-(9Z-octadecenoyl)-glycerol + H2O = 1-(9Z-octadecenoyl)-glycerol + (9Z)-octadecenoate + H(+)

Left side:
- 1,3-di-(9Z-octadecenoyl)-glycerol [1,3-dioleoylglycerol]: CHEBI:75735; formula C39H72O5, charge 0; SMILES CCCCCCCC/C=C\CCCCCCCC(=O)OCC(O)COC(=O)CCCCCCC/C=C\CCCCCCCC
- H2O [water]: CHEBI:15377; formula H2O, charge 0; SMILES O
Right side:
- 1-(9Z-octadecenoyl)-glycerol [1-oleoylglycerol]: CHEBI:75342; formula C21H40O4, charge 0; SMILES CCCCCCCC/C=C\CCCCCCCC(=O)OCC(O)CO
- (9Z)-octadecenoate [oleate]: CHEBI:30823; formula C18H33O2, charge -1; SMILES CCCCCCCC/C=C\CCCCCCCC(=O)[O-]
- H(+) [hydron]: CHEBI:15378; formula H, charge 1; SMILES [H+]
Reaction SMILES (left to right): CCCCCCCC/C=C\CCCCCCCC(=O)OCC(O)COC(=O)CCCCCCC/C=C\CCCCCCCC.[H]O[H]>>CCCCCCCC/C=C\CCCCCCCC(=O)OCC(O)CO.CCCCCCCC/C=C\CCCCCCCC(=O)[O-].[H+]
Status: approved, chemically balanced.
Gene Ontology function: GO:0120516 diacylglycerol lipase activity
Specific form of: a 1,3-diacylglycerol + H2O = a 1-acylglycerol + a fatty acid + H(+) (RHEA:78019)
General form of 2 reaction(s):
- 1,3-di-(9Z-octadecenoyl)-glycerol + H2O = 1-(9Z-octadecenoyl)-sn-glycerol + (9Z)-octadecenoate + H(+) (RHEA:38595)
- 1,3-di-(9Z-octadecenoyl)-glycerol + H2O = 3-(9Z-octadecenoyl)-sn-glycerol + (9Z)-octadecenoate + H(+) (RHEA:38651)

Enzymes curated in Swiss-Prot (18 proteins, 10 organisms):
- Homo sapiens (Human): DDHD2, Triacylglycerol hydrolase DDHD2 (O94830; by similarity); LIPA, Lysosomal acid lipase/cholesteryl ester hydrolase (P38571; physiological direction left-to-right; experimental; PMID:7204383); LIPE, Hormone-sensitive lipase (Q05469; physiological direction left-to-right; by similarity); PLB1, Phospholipase B1, membrane-associated (Q6P1J6; physiological direction left-to-right; by similarity)
- Mus musculus (Mouse): Lipe, Hormone-sensitive lipase (P54310; physiological direction left-to-right; experimental; PMID:23066022); Plb1, Phospholipase B1, membrane-associated (Q3TTY0; physiological direction left-to-right; by similarity); Ddhd2, Triacylglycerol hydrolase DDHD2 (Q80Y98; experimental; PMID:37832604); Lipa, Lysosomal acid lipase/cholesteryl ester hydrolase (Q9Z0M5; physiological direction left-to-right; by similarity)
- Oryctolagus cuniculus (Rabbit): PLB1, Phospholipase B1, membrane-associated (Q05017; physiological direction left-to-right; experimental; PMID:8509424)
- Bos taurus (Bovine): LIPE, Hormone-sensitive lipase (P16386; physiological direction left-to-right; by similarity)
- Cavia porcellus (Guinea pig): PLB1, Phospholipase B1, membrane-associated (O70320; physiological direction left-to-right; by similarity)
- Ictidomys tridecemlineatus (Thirteen-lined ground squirrel) (Spermophilus tridecemlineatus): LIPE, Hormone-sensitive lipase (Q9R101; physiological direction left-to-right; by similarity)
- Macaca fascicularis (Crab-eating macaque) (Cynomolgus monkey): LIPA, Lysosomal acid lipase/cholesteryl ester hydrolase (Q4R4S5; physiological direction left-to-right; by similarity)
- Monodelphis domestica (Gray short-tailed opossum): PLB1, Phospholipase B1, membrane-associated (Q06HQ7; physiological direction left-to-right; by similarity)
- Rattus norvegicus (Rat): Plb1, Phospholipase B1, membrane-associated (O54728; physiological direction left-to-right; by similarity); Lipe, Hormone-sensitive lipase (P15304; physiological direction left-to-right; by similarity); Lipa, Lysosomal acid lipase/cholesteryl ester hydrolase (Q64194; physiological direction left-to-right; by similarity)
- Sus scrofa (Pig): LIPE, Hormone-sensitive lipase (Q68J42; physiological direction left-to-right; by similarity)

Literature: PMID:29178188, PMID:7204383, PMID:8509424
